Type: protein
Organism: Homo sapiens

Curated causal relations that act on it:
E2F1 (Transcription factor E2F1) increases the expression of [this protein] by transcriptional regulation (indirect).
  Evidence (PMID 18554521; Mus musculus, vascular smooth muscle cell line): Positive regulation of the NADPH oxidase [this protein] promoter in vascular smooth muscle cells by E2F

FYN (Tyrosine-protein kinase Fyn) down-regulates the activity of [this protein] by phosphorylation at Tyr566 (LSNQNNSyGTRFEYN).
  Evidence (PMID 27525436; in vitro): We found that direct phosphorylation of tyrosine 566 on [this protein] was critical for this FYN-mediated negative regulation.

Regulated entity: NOX4
Identifier: Q9NPH5
Protein name: NADPH oxidase 4